Panax notoginseng extract
Rattus norvegicus, Comparative Toxicogenomics Database, MeSH C519374

Panax notoginseng extract analog results in decreased expression of protein:
- Il18, Il1b, Mmp2, Mmp9 (PMID 18637019)

Panax notoginseng extract results in increased expression of protein:
- Nfkbia (PMID 18637019)
- Pcna (PMID 15931871)

Interactions in context:
- Panax notoginseng extract analog inhibits the reaction [Zymosan results in increased expression of RELA protein] (PMID 18637019)

Effects on cell and tissue processes:
- Panax notoginseng extract inhibits the reaction [Pituitary Hormones, Posterior results in increased lipid oxidation], in Heart (PMID 22915851)
- Panax notoginseng extract inhibits the reaction [[Pituitary Hormones, Posterior results in increased lipid oxidation] which results in increased abundance of Malondialdehyde], in Heart (PMID 22915851)
- Panax notoginseng extract inhibits the reaction [Pituitary Hormones, Posterior results in increased positive regulation of hydrogen peroxide biosynthetic process], in Heart (PMID 22915851)
- Panax notoginseng extract inhibits the reaction [Pituitary Hormones, Posterior results in decreased positive regulation of superoxide dismutase activity], in Heart (PMID 22915851)
